1,3,7-Trimethyl-5-hydroxyisourate
KEGG compound C21144

## Properties
  Formula: C8H10N4O4
  Exact mass: 226.0702
  Mol weight: 226.19

## Reactions
  1,3,7-Trimethyluric acid + NADH + H+ + Oxygen <=> 1,3,7-Trimethyl-5-hydroxyisourate + NAD+ + H2O (R11153, EC 1.14.13.212)

## Pathways
  Caffeine metabolism (map00232)
  Microbial metabolism in diverse environments (map01120)

## Cross-references
  PubChem: 313046624
